Organism: Homo sapiens

Steps (the source gives no order):

1. NACT co-transports trivalent citrate and a sodium ion
The human SLC13A5 gene encodes a sodium-coupled citrate transporter, NACT. This gene is expressed mainly in the liver, with lower levels in brain and testis. NACT has a preference for trivalent citrate (Inoue K et al, 2002).
Inputs: Citrate [extracellular region] + Na+ [extracellular region]
Outputs: Na+ [cytosol] + Citrate [cytosol]
Catalysed by: SLC13A5 [plasma membrane], citrate transmembrane transporter activity
Evidence (PubMed): 12445824

2. NaDC1 co-transports dicarboxylic acids and a sodium ion
Mammalian sodium/dicarboxylate cotransporters (transport succinate and other Krebs cycle intermediates) fall into two categories based on their substrate affinity. The human gene SLC13A2 encodes a low-affinity sodium/dicarboxlate co-transporter, NaDC1. NaDC1 is highly expressed in the brush-border membranes of kidney and intestinal cells and reabsorbs Krebs cycle intermediates, such as succinate and citrate, from the glomerular filtrate (Pajor AM, 1996).
Inputs: Na+ [extracellular region] + Dicarboxylates transported by NaDC1 [extracellular region]
Outputs: Na+ [cytosol] + Dicarboxylates transported by NaDC1 [cytosol]
Catalysed by: SLC13A2 [plasma membrane], low-affinity sodium:dicarboxylate symporter activity
Where:
  Dicarboxylates transported by NaDC1 = any of Citrate, SUCCA
  SUCCA = succinate(2-)
Evidence (PubMed): 8967342

3. NaDC3 co-transports the dicarboxylic acid succinate and three sodium ion
Mammalian sodium/dicarboxylate cotransporters (transport succinate and other Krebs cycle intermediates) fall into two categories based on their substrate affinity. The human gene SLC13A3 encodes a high-affinity sodium/dicarboxlate co-transporter, NaDC3. NaDC3 is expressed in the basolateral membrane of renal proximal tubular epithelial cells, sinusoidal membrane of hepatocytes, and brain synaptosomes. Kinetic studies in human retinal pigment epithelial (HRPE) cells suggest three sodium ions co-transported with every divalent succinate (Wang H et al, 2000).
Inputs: 3 Na+ [extracellular region] + SUCCA [extracellular region]
Outputs: SUCCA [cytosol] + 3 Na+ [cytosol]
Catalysed by: SLC13A3 [plasma membrane], high-affinity sodium:dicarboxylate symporter activity
Evidence (PubMed): 10794676

Genes (sub-pathways included) (38): AVP, BSG, EMB, SLC10A6, SLC13A2, SLC13A3, SLC13A5, SLC16A1, SLC16A2, SLC16A3, SLC16A7, SLC16A8, SLC17A5, SLC22A11, SLC22A12, SLC22A6, SLC22A7, SLC22A8, SLC25A1, SLC25A10, SLC25A11, SLC44A1, SLC44A2, SLC44A3, SLC44A4, SLC44A5, SLC5A12, SLC5A7, SLC5A8, SLCO1A2, SLCO1B1, SLCO1B3, SLCO1C1, SLCO2A1, SLCO2B1, SLCO3A1, SLCO4A1, SLCO4C1

These steps make up the pathway: SLC-mediated transport of organic anions
Reactome R-HSA-9955298; GO: transmembrane transport (GO:0055085)

Part of: SLC-mediated transmembrane transport
Contains the pathways:
- SLC-mediated bile acid transport
- Proton-coupled monocarboxylate transport
- Organic anion transport by SLC22 transporters
- Organic anion transport by SLC5/17/25 transporters
- Transport of organic anions

This pathway serves as collection of reactions categorized as SLC-mediated transport of organic anions